Organism: Cupriavidus pinatubonensis (strain JMP 134 / LMG 1197) (Cupriavidus necator (strain JMP 134))

Sub-pathway: chorismate from D-erythrose 4-phosphate and phosphoenolpyruvate
Step 2 of 7: 3-dehydroquinate synthase, gene aroB (Reut_A3129), UniProt Q46WJ4, EC 4.2.3.4
  7-phospho-2-dehydro-3-deoxy-D-arabino-heptonate = 3-dehydroquinate + phosphate [RHEA:21968]
  Cofactors: Co(2+), Zn(2+), NAD(+)
  Location: Cytoplasm
  Function: Catalyzes the conversion of 3-deoxy-D-arabino-heptulosonate 7-phosphate (DAHP) to dehydroquinate (DHQ).
  Evidence for the pathway: by sequence model
Step 4 of 7: Shikimate dehydrogenase (NADP(+)), gene aroE (Reut_A2855), UniProt Q46XB7, EC 1.1.1.25
  shikimate + NADP(+) = 3-dehydroshikimate + NADPH + H(+) [RHEA:17737]
  Function: Involved in the biosynthesis of the chorismate, which leads to the biosynthesis of aromatic amino acids. Catalyzes the reversible NADPH linked reduction of 3-dehydroshikimate (DHSA) to yield shikimate (SA).
  Evidence for the pathway: by sequence model
Step 5 of 7: Shikimate kinase, gene aroK (Reut_A3130), UniProt Q46WJ3, EC 2.7.1.71
  shikimate + ATP = 3-phosphoshikimate + ADP + H(+) [RHEA:13121]
  Cofactors: Mg(2+)
  Location: Cytoplasm
  Evidence for the pathway: by sequence model
Step 6 of 7: 3-phosphoshikimate 1-carboxyvinyltransferase, gene aroA (Reut_A2572), UniProt Q46Y50, EC 2.5.1.19
  3-phosphoshikimate + phosphoenolpyruvate => 5-O-(1-carboxyvinyl)-3-phosphoshikimate + phosphate [RHEA:21256]
  Location: Cytoplasm
  Function: Catalyzes the transfer of the enolpyruvyl moiety of phosphoenolpyruvate (PEP) to the 5-hydroxyl of shikimate-3-phosphate (S3P) to produce enolpyruvyl shikimate-3-phosphate and inorganic phosphate.
  Evidence for the pathway: by sequence model
Step 7 of 7: Chorismate synthase, gene aroC (Reut_A1257), UniProt Q472Q5, EC 4.2.3.5
  5-O-(1-carboxyvinyl)-3-phosphoshikimate = chorismate + phosphate [RHEA:21020]
  Cofactors: FMNH2
  Function: Catalyzes the anti-1,4-elimination of the C-3 phosphate and the C-6 proR hydrogen from 5-enolpyruvylshikimate-3-phosphate (EPSP) to yield chorismate, which is the branch point compound that serves as the starting substrate for the three terminal pathways of aromatic amino acid biosynthesis. This reaction introduces a second double bond into the aromatic ring system.
  Evidence for the pathway: by sequence model

Pathway: chorismate biosynthesis (metabolic intermediate biosynthesis) in Cupriavidus pinatubonensis (strain JMP 134 / LMG 1197) (Cupriavidus necator (strain JMP 134)).
